Cell type: Seed coat epidermis, seed
Species: Arabidopsis_thaliana
Database: GreenCells
Tissue: seed

Published markers (1):
- AT2G47670: AT2G47670; PCMDB
